MNXR171342: reaction in the MetaNetX namespace

Reaction: H2O2 + D-xylobiono-1,5-lactone = O2 + D-xylobiose
Mass and charge balanced.
Compounds:
- H2O2 (MNXM732620; chebi:16240), H2O2, charge 0, SMILES [H]OO[H]
- D-xylobiono-1,5-lactone (MNXM746996; chebi:143156), C10H16O9, charge 0, SMILES O=C1OC[C@@H](O[C@@H]2OC[C@@H](O)[C@H](O)[C@H]2O)[C@H](O)[C@H]1O
- O2 (MNXM735438; chebi:15379), O2, charge 0, SMILES O=O
- D-xylobiose (MNXM741543; chebi:28309), C10H18O9, charge 0, SMILES OC1OC[C@@H](O[C@@H]2OC[C@@H](O)[C@H](O)[C@H]2O)[C@H](O)[C@H]1O

The same reaction in each source database:
- Rhea 59632: D-xylobiose + O2 = D-xylobiono-1,5-lactone + H2O2
